Atraid mouse PMID:32434850
Organism: Mus musculus
Type: Gene Ontology causal activity model

Activities:
1. activity of Atraid [mutant phenotype: PMID 32434850]
   is causally upstream of or within cell differentiation [mutant phenotype: PMID 32434850]

2. activity of Atraid [mutant phenotype: PMID 32434850]
   is causally upstream of or within prenylation [mutant phenotype: PMID 32434850]

3. activity of Atraid [mutant phenotype: PMID 32434850]
   is causally upstream of or within osteoclast differentiation [mutant phenotype: PMID 32434850]

4. activity of Atraid [mutant phenotype: PMID 32434850]
   is causally upstream of or within response to xenobiotic stimulus [mutant phenotype: PMID 32434850]

Gene products: Atraid